iLB1027_lipid: Intracellular demand
Organism: Phaeodactylum tricornutum CCAP 1055/1
13 reactions.

Boundary reactions, cytosol, leaves the system: Asn(-b1)GlcNAc(4-b1)GlcNAc(4-b1)Man[(6-a1)Man](3-a1)Man; Myo-Inositol hexakisphosphate; Thiamin triphosphate; Trehalose; 5'-deoxyribose; 5 Methyltetrahydropteroyltri L glutamate C25H36N8O12; Biomass: total; Nitrate; 3-(dimethylsulfonio)propanoate; Indole; Formate.
Boundary reactions, mitochondria, leaves the system: 2-Methyl-3-oxopropanoate; Formaldehyde.